An enzyme

Reaction:
* (S)-4(1-methylpyrrolidin-2-yl)-3-oxobutanoate + [reduced NADPH---hemoprotein reductase] + O2 = ecgonone + [oxidized NADPH---hemoprotein reductase] + 2 H2O

Reactions in KEGG:
* 4-(1-Methyl-2-pyrrolidinyl)-3-oxobutanoate + [Reduced NADPH---hemoprotein reductase] + Oxygen <=> Ecgonone + [Oxidized NADPH---hemoprotein reductase] + 2 H2O (R13546)
* (S)-4-(1-Methylpyrrolidin-2-yl)-3-oxobutanoate + [Reduced NADPH---hemoprotein reductase] + Oxygen <=> Ecgonone + [Oxidized NADPH---hemoprotein reductase] + 2 H2O (R13495)

Substrates:
* (S)-4(1-methylpyrrolidin-2-yl)-3-oxobutanoate; [reduced NADPH---hemoprotein reductase]; O2

Products:
* ecgonone; [oxidized NADPH---hemoprotein reductase]; H2O

Pathways:
* Tropane, piperidine and pyridine alkaloid biosynthesis (map00960)
* Metabolic pathways (map01100)
* Biosynthesis of secondary metabolites (map01110)

This enzyme is ecgonone synthase.
EC 1.14.14.194
Class: Oxidoreductases > Acting on paired donors, with incorporation or reduction of molecular oxygen > With reduced flavin or flavoprotein as one donor, and incorporation of one atom of oxygen into the other donor
Systematic name: (S)-4(1-methylpyrrolidin-2-yl)-3-oxobutanoate,[reduced NADPH---hemoprotein reductase]:oxygen oxidoreductase (ecgonone-forming)
Also called: CYP81AN15; CYP82M3

Comment:
* A cytochrome P450 (heme thiolate) enzyme that has been isolated from the plants Atropa belladonna, Erythroxylum novogranatense and Anisodus acutangulus. It participates in biosynthesis of assorted tropane alkaloids.

Orthologs:
* ecgonone synthase (CYP82M3, K25581)
* ecgonone synthase (CYP81AN15, K28354)

History:
* EC 1.14.14.194 created 2025

References:
* Bedewitz MA et al. Tropinone synthesis via an atypical polyketide synthase and P450-mediated cyclization. Nat Commun 9:5281 (2018) PMID:30538251
* Wang YJ et al. Discovery and Engineering of the Cocaine Biosynthetic Pathway. J Am Chem Soc 144:22000-22007 (2022) PMID:36376019
* Wang YJ et al. Genomic and structural basis for evolution of tropane alkaloid biosynthesis. Proc Natl Acad Sci U S A 120:e2302448120 (2023) PMID:37068250
